RHEA:67104: fumigatonoid C + 2-oxoglutarate + O2 = novofumigatonin + succinate + CO2 + H2O

Left side:
- fumigatonoid C: CHEBI:167689; formula C25H36O8, charge 0; SMILES C[C@H]1CC[C@H]2C(C)(C)OC(=O)CC[C@@]23CO[C@]24O[C@]5(C)OC(=O)[C@@H]([C@@H]5O)[C@H](C)[C@@]2(C)C[C@]13O4
- 2-oxoglutarate [2-oxoglutarate(2−)]: CHEBI:16810; formula C5H4O5, charge -2; SMILES O=C([O-])CCC(=O)C(=O)[O-]
- O2 [dioxygen]: CHEBI:15379; formula O2, charge 0; SMILES O=O
Right side:
- novofumigatonin: CHEBI:156460; formula C25H34O8, charge 0; SMILES C[C@H]1CC[C@H]2C(C)(C)OC(=O)C=C[C@]2(CO)[C@]12C[C@]1(C)[C@@H](C)[C@H]3C(=O)O[C@@]4(C)O[C@@]1(O[C@@H]34)O2
- succinate [succinate(2−)]: CHEBI:30031; formula C4H4O4, charge -2; SMILES O=C([O-])CCC(=O)[O-]
- CO2 [carbon dioxide]: CHEBI:16526; formula CO2, charge 0; SMILES O=C=O
- H2O [water]: CHEBI:15377; formula H2O, charge 0; SMILES O
Reaction SMILES (left to right): [H][C@@]12C(=O)O[C@@](C)(O[C@@]34OC[C@]56CCC(=O)OC(C)(C)[C@]5([H])CC[C@H](C)[C@]6(C[C@]3(C)[C@H]1C)O4)[C@H]2O.O=C([O-])CCC(=O)C(=O)[O-].O=O>>[H][C@]12C(=O)O[C@@]3(C)O[C@@]4(O[C@H]31)O[C@@]1(C[C@]4(C)[C@H]2C)[C@@H](C)CC[C@@]2([H])C(C)(C)OC(=O)C=C[C@]12CO.O=C([O-])CCC(=O)[O-].O=C=O.[H]O[H]
Status: approved, chemically balanced.

Enzymes curated in Swiss-Prot (1 proteins, 1 organisms):
- Aspergillus novofumigatus (strain IBT 16806): nvfF, Fe(II)/2-oxoglutarate-dependent dioxygenase nvfF (A0A2I1BSZ6; physiological direction left-to-right; experimental; PMID:29968715)

Literature: PMID:29968715
